A biosynthetic gene cluster
Organism: Fusarium fujikuroi (NCBI taxon 5127)
Biosynthetic class: terpene
Locus: KT216505.1
Annotation: completeness unknown, quality questionable.

Genes, in cluster order
- DES (ANV81295.1; 342 aa, - strand): GA4 desaturase
- P450-4 (ANV81296.1; 500 aa, - strand): kaurenoxidase. predicted role: biosynthetic, additional; domains p450
- P450-1 (ANV81297.1; 440 aa, + strand): GA14 synthase. predicted role: biosynthetic, additional; domains p450
- P450-2 (ANV81298.1; 481 aa, + strand): C20 oxidase. predicted role: biosynthetic, additional; domains p450
- GGPPS (ANV81299.1; 393 aa, - strand): GGPP synthase. predicted role: biosynthetic, additional
- CPS_KS (ANV81300.1; 952 aa, + strand): kaurensynthase. predicted role: biosynthetic; domains Terpene_synth_C
- P450-3 (ANV81301.1; 527 aa, + strand): C13 oxidase. predicted role: biosynthetic, additional; domains p450

References: PMID 27298592

This cluster makes gibberellin (MIBiG BGC0001604).

Compounds
- gibberellin: C19H22O6, 346.1416 Da; SMILES CC12[C@H](C=C[C@@]3([C@@H]1[C@@H]([C@]45[C@H]3CC[C@](C4)(C(=C)C5)O)C(=O)O)OC2=O)O